MNXR101987: Nitrate reductase (Ubiquinol-8)

Reaction: nitrite (MNXM107) [side 1] + ubiquinone-8 (MNXM1368798) [side 2] + H2O (WATER) [side 1] = ubiquinol-8 (MNXM191) [side 2] + nitrate (MNXM732398) [side 1]
Mass and charge balanced. Transport between compartments.
Compounds:
- nitrite (MNXM107; chebi:16301), NO2, charge -1, SMILES O=N[O-]
- ubiquinone-8 (MNXM1368798; chebi:61683), C49H74O4, charge 0, SMILES COC1=C(OC)C(=O)C(C/C=C(\C)CC/C=C(\C)CC/C=C(\C)CC/C=C(\C)CC/C=C(\C)CC/C=C(\C)CC/C=C(\C)CCC=C(C)C)=C(C)C1=O
- H2O (WATER; mnx:WATER), H2O, charge 0, SMILES [H]O[H]
- ubiquinol-8 (MNXM191; chebi:61682), C49H76O4, charge 0, SMILES COC1=C(O)C(C)=C(C/C=C(\C)CC/C=C(\C)CC/C=C(\C)CC/C=C(\C)CC/C=C(\C)CC/C=C(\C)CC/C=C(\C)CCC=C(C)C)C(O)=C1OC
- nitrate (MNXM732398; chebi:17632), NO3, charge -1, SMILES O=[N+]([O-])[O-]
EC numbers: 1.7.99.4 (Transferred entry: 1.7.1.1, 1.7.1.2, 1.7.1.3, 1.7.5.1, 1.7.7.2 and 1.9.6.1)

The same reaction in each source database:
- BiGG NO3R1bpp (Nitrate reductase (Ubiquinol-8)): Ubiquinone-8 [cytosol] + H2O H2O [periplasm] + Nitrite [periplasm] = Ubiquinol-8 [cytosol] + Nitrate [periplasm]
- Rhea 29123: ubiquinol-8(in) + nitrate(out) = ubiquinone-8(in) + nitrite(out) + H2O(out)
- ModelSEED rxn09000 (Nitrate reductase (Ubiquinol-8); NO3R1bpp): H+ [inside] + Nitrate [inside] + Ubiquinol-8 [outside] = H2O [inside] + Nitrite [inside] + Ubiquinone-8 [outside]
- ModelSEED rxn30501 (Nitrate reductase (Ubiquinol-8); NO3R1e): H+ [inside] + Nitrate [inside] + Ubiquinol-8 [outside] = H2O [inside] + Nitrite [inside] + Ubiquinone-8 [outside]
- VMH NO3rPuq: Ubiquinol-8 [cytosol] + Nitrate [extracellular] => Water [extracellular] + Ubiquinone-8 [cytosol] + Nitrite [extracellular]
- VMH NO3rPuqpp: Ubiquinol-8 [cytosol] + Nitrate [periplasm] => Water [periplasm] + Ubiquinone-8 [cytosol] + Nitrite [periplasm]
